Relations of Homo sapiens UBA3 in Comparative Toxicogenomics Database, through Pathway Commons
Pathway Commons computed the links between genes from records about chemicals. Many just mean that two genes share a chemical or a treatment in the cited papers.

UBA3 has its state changed by OGA.
UBA3 is affected by (-)-epigallocatechin 3-gallate [PMID 22079256]; 2,3,7,8-tetrachlorodibenzodioxine [PMID 29704546, 33387578]; Resveratrol [PMID 23557933]; all-trans-retinoic acid [PMID 17218384]; benzo[a]pyrene [PMID 27901495]; bisphenol A [PMID 37567409]; copper(II) sulfate [PMID 19549813, 21595052]; decabromodiphenyl ether [PMID 31675489]; deguelin [PMID 33512557]; dicrotophos [PMID 28302478]; enzyme inhibitor [PMID 23301498]; hydrogen peroxide [PMID 20044591]; ivermectin [PMID 32959892]; ozone [PMID 35430440]; potassium chromate [PMID 22079256]; quercetin [PMID 21632981]; tris(2-butoxyethyl) phosphate [PMID 29024780]; urethane [PMID 28818685]; valproic acid [PMID 29154799].